Pathway figure: Differential STAT1 and STAT3 signaling pathways in wild type (WT) and neonatal Fc receptor (FcRn) knockout (KO) podocytes
Paper: Knockout of the neonatal Fc receptor in cultured podocytes alters IL-6 signaling and the actin cytoskeleton. Pantipa Tonsawan, et al. Am J Physiol Cell Physiol. 2019 Nov 1;317(5):C1048-C1060. PMC6879880, Fig. 10
Candidate Homo sapiens genes, from OCR of the figure and alias matching: IL6, IFNG, IL6R, IFNGR1, JAK1, JAK2, JAK3, TYK2, STAT3, CISH, SMN1, FCGRT

Caption: Model of differential STAT1 and STAT3 signaling pathways in wild type (WT) and neonatal Fc receptor (FcRn) knockout (KO) podocytes. Left: in WT podocytes, antigen/antibody (immune complexes) bind FcRn in the late endosome. Immune complexes (ICs) bound to FcRn are trafficked to the lysosome for proteolytic degradation. This trafficking pathway leads to IL-6 production via an unknown mechanism. IL-6 in turns binds to the IL-6 receptor (IL-6 R) on podocytes and activates the JAK/STAT3 pathway. IFNɣ signals via the IFNɣ receptor and the JAK/STAT1 pathway. Right: in FcRn KO podocytes, lack of FcRn leads to significantly less IL-6 production and thus little activation of the JAK/STAT3 pathway. Signaling through the JAK/STAT1 pathway via IFNɣ is unaffected in the KO. Unopposed signaling via phospho-STAT1 may lead to further inhibition of signaling via phospho-STAT3. SOCS, suppressor of cytokine signaling; PIAS, protein inhibitor of activated STAT.
